ptmab (ZFIN:ZDB-GENE-030131-8681)
GO-CAM causal activity model. Organism: Danio rerio.

Annotated activities:
- ptmab acts causally upstream of or within apoptotic process [mutant phenotype: PMID 24032683]
Other statements:
- ptmab (located in nucleus) [direct assay: PMID 24032683]